ADIPONECTIN signalling
Organism: Mus musculus
Source: CellChatDB v2

Ligand -> receptor pairs (+ joins subunits):
- Adipoq -> Adipor1 (secreted signaling; PMID 21284979)
- Adipoq -> Adipor2 (secreted signaling; PMID 21284979)

Ligand-side genes: Adipoq (Adiponectin)
Receptor genes: Adipor1 (Adiponectin receptor protein 1); Adipor2 (Adiponectin receptor protein 2)